Regulon: LexA regulon
Organism: Marinobacter aqueolei
Source: RegPrecise 3
Regulator type: Transcription factor
Regulation mode: repressor
Size: 12 genes in 9 operons
Method: comparative genomics reconstruction; positions are relative to the first gene's start codon
Biological process: SOS response
Effector: DNA damage
Regulator family: LexA
Regulator locus tag: Maqu_2007
Regulog: LexA - Oceanospirillales/Alteromonadales

Regulated operons:
- recA. Site: TACTGTTCAAATATACAGGA at -108 (score 5.7). Genes: recA (Maqu_2082): Recombinase A.
- lexA-sulA. Site: CACTGTATAAAAAAACAGGA at -42 (score 5.9). Genes: lexA (Maqu_2007): SOS-response repressor and protease LexA (EC 3.4.21.88); sulA (Maqu_2006): Cell division inhibitor sulA.
- dinB. Site: GGCTGTATAAACGTACAGAT at -41 (score 5.1). Genes: dinB (Maqu_2332): DNA polymerase IV (EC 2.7.7.7).
- imuA-imuB-dnaE2. Site: TACTGTATATATAAACAGTA at -34 (score 6.5). Genes: imuA (Maqu_0975): Predicted RecA/RadA recombinase; imuB (Maqu_0974): DNA polymerase-like protein PA0670; dnaE2 (Maqu_0973): DNA polymerase III alpha subunit (EC 2.7.7.7).
- recN. Site: CACTGTATGAAAAAACAGTA at -62 (score 5.8). Genes: recN (Maqu_3364): DNA repair protein RecN.
- yebG. Site: TACTGTATAAATATACACTA at -88 (score 6.1). Genes: yebG (Maqu_2961): SOS regulon DNA damage-inducible protein.
- uvrD. Site: GGCTGTAAATTTAACCAGTA at -20 (score 5). Genes: uvrD (Maqu_3642): ATP-dependent DNA helicase II.
- umuD. Site: TACTGTATATTCAAACAGTA at -33 (score 6.2). Genes: umuD (Maqu_1208): DNA polymerase V, subunit UmuD.
- intIA. Site: TACTGTATATTTATACATAA at -37 (score 5.9). Genes: intIA (Maqu_0977): Integron integrase IntI4.
